Organism: Flammulina velutipes KACC42780

Genes, in cluster order
- fla5 (348 aa, +): terpene synthase Fla5

References: PMID 38606577

The cluster makes alpha-cubebene (FunBGCs FBGC00718).